TPD52L2: innate immunity interactions
Curated in InnateDB. Organism: Homo sapiens.

TPD52L2 interacts with Stat3 (physical association). pull down, epithelial cell, embryonic kidney cell line, PMID 24013128